Oxygen
Canis lupus familiaris, Comparative Toxicogenomics Database, MeSH D010100

Interactions in context:
- Oxygen inhibits the reaction [Hydrochloric Acid results in increased expression of CXCL8 protein] (PMID 18339021)
- Oxygen inhibits the reaction [Hydrochloric Acid results in increased expression of MMP10 protein] (PMID 18339021)
- Oxygen inhibits the reaction [Hydrochloric Acid results in increased expression of MMP2 protein] (PMID 18339021)
- Oxygen inhibits the reaction [Hydrochloric Acid results in increased expression of MMP9 protein] (PMID 18339021)

Effects on cell and tissue processes:
- Glyburide inhibits the reaction [Oxygen deficiency results in decreased regulation of blood pressure], in Cardiovascular System (PMID 1602014)
- [Lidocaine co-treated with Oxygen] results in increased regulation of blood pressure, in Cardiovascular System (PMID 8837191)
- Nitroglycerin inhibits the reaction [Oxygen deficiency results in increased regulation of blood pressure], in Pulmonary Artery (PMID 9523370)
- Oxygen deficiency results in decreased regulation of blood pressure, in Cardiovascular System (PMID 1602014)
- Oxygen deficiency results in increased regulation of blood pressure, in Pulmonary Artery (PMID 9523370)
- [Oxygen deficiency co-treated with Ketamine] results in increased regulation of heart rate, in Heart (PMID 10485788)
- Oxygen deficiency results in increased regulation of heart rate, in Heart (PMID 10485788, 7910510)
- Propranolol inhibits the reaction [Oxygen deficiency results in increased regulation of heart rate], in Heart (PMID 7910510)
- Dopamine promotes the reaction [Oxygen deficiency results in increased vasoconstriction], in Lung (PMID 5634)
- fluroxene inhibits the reaction [Oxygen deficiency results in increased vasoconstriction], in Lung (PMID 1190522)
- fluroxene inhibits the reaction [Oxygen deficiency results in increased vasoconstriction], in Lung, Blood Vessels (PMID 13682)
- Glyburide promotes the reaction [Oxygen deficiency results in increased vasoconstriction], in Lung (PMID 10485788)
- Halothane inhibits the reaction [Indomethacin promotes the reaction [Oxygen deficiency results in increased vasoconstriction]], in Lung (PMID 2108811)
- Halothane inhibits the reaction [Oxygen deficiency results in increased vasoconstriction], in Lung (PMID 2297116)
- Hydralazine inhibits the reaction [Oxygen deficiency results in increased vasoconstriction], in Lung, Blood Vessels (PMID 2962545)
- Indomethacin promotes the reaction [Oxygen deficiency results in increased vasoconstriction], in Lung (PMID 10485788, 2108811)
- Isoflurane inhibits the reaction [Oxygen deficiency results in increased vasoconstriction], in Lung (PMID 1190522)
- Isoflurane inhibits the reaction [Oxygen deficiency results in increased vasoconstriction], in Lung, Blood Vessels (PMID 13682)
- Isoproterenol inhibits the reaction [Oxygen deficiency results in increased vasoconstriction], in Lung (PMID 5634)
- Nitroglycerin inhibits the reaction [Oxygen deficiency results in increased vasoconstriction], in Lung, Blood Vessels (PMID 9523370)
- Nitroprusside inhibits the reaction [Oxygen deficiency results in increased vasoconstriction], in Cardiovascular System (PMID 6650991)
- Nitrous Oxide inhibits the reaction [Oxygen deficiency results in increased vasoconstriction], in Lung (PMID 1190522)
- Nitrous Oxide inhibits the reaction [Oxygen deficiency results in increased vasoconstriction], in Lung, Blood Vessels (PMID 13682)
- Oxygen deficiency results in increased vasoconstriction, in Lung (PMID 10485788, 1190522, 2108811)
- Oxygen deficiency results in increased vasoconstriction, in Lung, Blood Vessels (PMID 13682, 2962545, 9523370)
- Oxygen deficiency results in increased vasoconstriction, in Cardiovascular System (PMID 6650991)
- Oxygen deficiency results in increased vasoconstriction, in Coronary Vessels (PMID 8909991)
- Phentolamine inhibits the reaction [Dopamine promotes the reaction [Oxygen deficiency results in increased vasoconstriction]], in Lung (PMID 5634)
- Propofol promotes the reaction [Oxygen deficiency results in increased vasoconstriction], in Lung (PMID 10485788)
- [trandolapril co-treated with Verapamil] inhibits the reaction [Oxygen deficiency results in increased vasoconstriction], in Coronary Vessels (PMID 8909991)
- Indomethacin inhibits the reaction [Oxygen deficiency results in increased vasodilation], in Kidney, Blood Vessels (PMID 7219020)
- Oxygen deficiency results in increased vasodilation, in Kidney, Blood Vessels (PMID 7219020)
- Oxygen deficiency results in increased vasodilation, in Coronary Vessels (PMID 8909991)
